Acetolactate synthase-like protein (gene ILVBL, UniProt A1L0T0, HMDBP07364, locus 19p13.1); also called IlvB-like protein

Organism: Homo sapiens
EC: 4.1.2.-
Location: Membrane; Single-pass membrane protein
General function: Involved in magnesium ion binding
Domains: TPP_enzyme_N (PF02776), TPP_enzyme_C (PF02775), TPP_enzyme_M (PF00205)

Associated metabolites
Pyruvic acid; Thiamine pyrophosphate; 2-(a-Hydroxyethyl)thiamine diphosphate; 2-Acetolactate; (S)-2-Acetolactate; L-Threonine; (S)-2-Aceto-2-hydroxybutanoic acid; Magnesium

Gene Ontology
Function: vitamin binding; cation binding; thiamin pyrophosphate binding; ion binding; metal ion binding; binding; catalytic activity; transferase activity; magnesium ion binding

References
PMID 15489334, PMID 15057824, PMID 8954801